Possible Homo sapiens genes, matched automatically to the figure's text: PAEP, PREP, PTPN22, WDTC1, ATP8A2, DECR1, XDH, SORD, XK

Caption: Pathways for sugar alcohol biosynthesis. (A) Metabolic pathway of sugar alcohols in Y. lipolytica. (B) Biotransformation pathway from E-4P to D-threitol. (C) Biotransformation pathway from D-xylose to xylitol. G-6P, glucose-6-phosphate; F-6P, fructose-6-phosphate; F-1,6P, fructose-1,6-bisphosphate; DHAP, dihydroxyacetone phosphate; G-3P, glycerol-3-phosphate; GA-3P, glyceraldehyde-3-phosphate; PEP, phosphoenolpyruvic acid; TCA, tricarboxylic acid cycle; GN-6P, gluconolactone-6-phosphate; Ru-5P, ribulose-5-phosphate; R-5P, ribose-5-phosphate; Xu-5P, xylulose-5-phosphate; GA-3P, glyceraldehyde-3-phosphate; Sep-7P, sedoheptulose-7-phosphate; E-4P, erythrose-4-phosphate; ER, erythrose reductase; XDH, xylitol dehydrogenase; EYD1, erythritol dehydrogenase; XYR, xylose reductase; XDH, xylitol dehydrogenase; XK, xylulose kinase.
Paper: Recent Advances in Producing Sugar Alcohols and Functional Sugars by Engineering Yarrowia lipolytica. Abdul Rahman Abbasi, et al. Front Bioeng Biotechnol. 2021;9:648382. PMC7992007, F1
Pathway figure: Pathways for sugar alcohol biosynthesis
